Serum albumin (gene ALB, UniProt P02768, HMDBP02075, locus 4q13.3)

Organism: Homo sapiens
Location: Secreted
General function: Involved in transport
Specific function: Serum albumin, the main protein of plasma, has a good binding capacity for water, Ca(2+), Na(+), K(+), fatty acids, hormones, bilirubin and drugs. Its main function is the regulation of the colloidal osmotic pressure of blood. Major zinc transporter in plasma, typically binds about 80% of all plasma zinc
Domains: Serum_albumin (PF00273)

Associated metabolites
Bilirubin (PMID 18498776); Liothyronine; Estrone; Estrone sulfate; Pyridoxine; Chlorpheniramine; Testosterone; Ibuprofen; Bismuth

Gene Ontology
Component: extracellular space; extracellular region part
Process: establishment of localization; transport

References
PMID 15489334, PMID 19690332, PMID 7895732, PMID 18083107, PMID 17974005, PMID 12665801, PMID 12975309, PMID 19534553, PMID 18318008, PMID 19824718, PMID 6171778, PMID 6275391, PMID 3009475, PMID 11483580, PMID 2419329, PMID 1225573, PMID 3087352, PMID 2437111, PMID 955075, PMID 15047055, PMID 656055, PMID 6853480, PMID 6706980, PMID 3759977, PMID 19021548, PMID 2727704, PMID 2374930, PMID 1630489, PMID 9731778, PMID 10388840, PMID 10940303, PMID 11743713, PMID 3828358, PMID 3474609, PMID 3479777, PMID 2911589, PMID 2762316, PMID 2404284, PMID 2104980, PMID 2247440, PMID 2068071, PMID 1946412, PMID 1859851, PMID 1347703, PMID 1518850, PMID 8513793, PMID 8347685, PMID 7902134, PMID 8022807, PMID 8048949, PMID 7852505, PMID 9329347, PMID 9589637, PMID 11680902, PMID 11168369